EC 1.13.11.78: 2-amino-1-hydroxyethylphosphonate dioxygenase (glycine-forming)

Reaction catalysed:
- (1R)-(2-amino-1-hydroxyethyl)phosphonate + O2 = glycine + phosphate + 2 H(+)
Comments:
- The enzyme, characterized from a marine bacterium, is involved in a 2-aminoethylphosphonate degradation pathway.
Class: Oxidoreductases (EC 1.-.-.-) > Acting on single donors with incorporation of molecular oxygen (oxygenases). The oxygen incorporated need not be derived from O2 (EC 1.13.-.-) > With incorporation of two atoms of oxygen (EC 1.13.11.-)
Rhea reactions: (1R)-(2-amino-1-hydroxyethyl)phosphonate + O2 = glycine + phosphate + 2 H(+) (RHEA:41444)
Cofactors recorded on its proteins: Fe cation (1)

Swiss-Prot proteins (1 in 1 organisms):
- Uncultured bacterium HF130_AEPn_1: phnZ (D0E8I5)
